MNXR102775: PI4P5K 18 0 18 1

Reaction: Pail345p hs 18 0 18 1 (MNXM147550) + ADP (MNXM40333) = Pail45p hs 18 0 18 1 (MNXM147562) + ATP (MNXM3)
Not balanced or not checked.

The same reaction in each source database:
- BiGG PI4P5K_18_0_18_1 (PI4P5K 18 0 18 1): ADP C10H12N5O10P2 + H+ + Pail345p hs 18 0 18 1[c] = ATP C10H12N5O13P3 + Pail45p hs 18 0 18 1[c]
